ASB17: pathway-derived functional interactions
Reactome functional interaction network. Organism: Homo sapiens.

ASB17 is acted on by [catalysis] COPS2, COPS3, COPS4, COPS5, COPS6, COPS7A, COPS7B, COPS8, GPS1.
ASB17 is functionally linked, without direction, to [same complex, shared input] CAND1, CCDC22, COMMD1, DCUN1D1, NEDD8, UBE2F.
ASB17 is functionally linked, without direction, to [same complex] CUL5, ELOB, ELOC, RNF7.